UGT2A2 (Homo sapiens): relations recorded in KEGG
The pairs below are inferred automatically from reactions and complexes. Any citations are for those, not for the pair itself.

UGT2A2 catalyses a step that follows the step catalysed by ENTPD3; EXTL3; GBGT1; GCNT3; GCNT4; PLOD3; PNPT1.
UGT2A2 catalyses a step that precedes the step catalysed by AK3; ENTPD3; ENTPD5; EXTL3; GBGT1; GCNT3; GCNT4; PLOD3; PNPT1.